Theoretical model for IL-10 production and its pathogenic role during DENV infection
An emerging role for the anti-inflammatory cytokine interleukin-10 in dengue virus infection. Tsung-Ting Tsai, et al. J Biomed Sci. 2013;20(1):40-40. PMC3700829, F1

Theoretical model for IL-10 production and its pathogenic role during DENV infection. IL-10 is produced in T cells (TH2 and Treg) through an unknown mechanism and in Fcγ receptor-bearing cells directly through viral receptors and indirectly through an ADE-facilitated manner. The extrinsic ADE pathway occurs through Fcγ receptor-facilitated virus contact and entry following viral receptor-mediated endocytosis. An alternative intrinsic ADE pathway may trigger Fcγ receptor-mediated signaling to activate Syk/PKC/ERK-regulated IL-10 expression. However, the molecular mechanisms for IL-10 production remain unclear. Crosstalk between PKC/PKA/PKB-regulated GSK-3 for the transcriptional regulation of IL-10 and the involvement of genetic factors are also summarized. IL-10-regulated SOCS3 expression may benefit DENV replication by facilitating IFN resistance.
